Copper
Drosophila melanogaster, Comparative Toxicogenomics Database, MeSH D003300

Copper results in increased expression of mRNA:
- Ctr1B, MtnA, MtnB, MtnC, MtnD (PMID 16508004)

Copper results in increased expression of:
- MtnA, MtnB, MtnC, MtnD (PMID 16508004)

Copper binds to protein:
- MtnA, MtnB (PMID 16508004)

Copper deficiency results in increased expression of:
- Ctr1B (PMID 16973896)

Copper deficiency results in increased expression of mRNA:
- Ctr1B (PMID 19040355)

Copper results in decreased expression of mRNA:
- Ctr1B (PMID 17290228)

Copper affects the localization of protein:
- MTF-1 (PMID 23012419)

Copper results in increased expression of protein:
- MtnA (PMID 16716195)

Copper results in increased activity of promoter:
- MtnE (PMID 21870250)

Interactions in context:
- ARF1 mutant form results in decreased uptake of and results in decreased abundance of Copper (PMID 21034850)
- ATOX1 gene mutant form results in increased transport of Copper (PMID 21465178)
- ATP7 protein affects the susceptibility to Copper (PMID 17290228, 25322772)
- ATP7 protein results in increased export of Copper (PMID 20151166)
- ATP7 protein results in increased susceptibility to Copper (PMID 23667524)
- ATP7 protein results in increased uptake of Copper (PMID 16251357)
- PSN protein promotes the reaction [ATP7 protein results in increased susceptibility to Copper] (PMID 23667524)
- Copper promotes the reaction [MTF-1 protein binds to BEAT-VB gene] (PMID 23012419)
- BETACOP mutant form results in decreased uptake of Copper (PMID 21034850)
- [BIB protein affects the localization of CTR1A protein] which results in increased uptake of Copper (PMID 25209718)
- [BIB protein affects the localization of CTR1B protein] which results in increased uptake of Copper (PMID 25209718)
- CTR1A protein results in increased uptake of Copper (PMID 20151166)
- CTR1A results in increased uptake of Copper (PMID 17573340)
- [VHAPPA1-2 protein affects the localization of CTR1A protein] which results in increased uptake of Copper (PMID 25209718)
- Copper deficiency promotes the reaction [MTF-1 protein results in increased expression of CTR1B mRNA] (PMID 19040355)
- Copper inhibits the reaction [CTR1B protein mutant form results in increased susceptibility to Cadmium] (PMID 19040355)
- Copper inhibits the reaction [CTR1B protein mutant form results in increased susceptibility to Mercury] (PMID 19040355)
- Copper inhibits the reaction [SYX5 gene mutant form results in increased expression of CTR1B mRNA] (PMID 21188142)
- CTR1B protein affects the susceptibility to Copper (PMID 25322772)
- CTR1B protein results in increased import of Copper (PMID 17290228)
- CTR1B protein results in increased uptake of Copper (PMID 20151166)
- [SYX5 gene mutant form results in decreased susceptibility to Copper] which results in increased expression of CTR1B mRNA (PMID 21188142)
- [VHAPPA1-2 protein affects the localization of CTR1B protein] which results in increased uptake of Copper (PMID 25209718)
- CTR1C mutant form results in decreased abundance of Copper (PMID 23827522)
- DELTACOP mutant form results in decreased uptake of Copper (PMID 21034850)
- DTNBP1 protein affects the susceptibility to Copper (PMID 26199316)
- MCO3 gene mutant form results in increased abundance of Copper (PMID 21346125)
- MVL gene mutant form inhibits the reaction [MCO3 gene mutant form results in increased abundance of Copper] (PMID 21346125)
- MED26 affects the reaction [Copper results in increased expression of MTNA mRNA] (PMID 23012419)
- Copper promotes the reaction [MTF-1 protein binds to MTNA promoter] (PMID 23012419)
- Copper promotes the reaction [MTF-1 protein binds to SAGE gene] (PMID 23012419)
- Copper promotes the reaction [MTF-1 protein binds to SAP47 gene] (PMID 23012419)
- MTF-1 affects the susceptibility to Copper (PMID 16508004)
- MTF1 protein affects the susceptibility to Copper (PMID 17290228)
- MTF1 results in decreased susceptibility to Copper (PMID 15318808)
- MTNA protein results in decreased susceptibility to Copper (PMID 16716195)
- N protein affects the uptake of Copper (PMID 17239848)
- PRX2 protein affects the susceptibility to Copper (PMID 12556226)
- PRX2 protein affects the susceptibility to [Copper co-treated with Acetylcysteine] (PMID 12556226)
- PRX3 protein affects the susceptibility to Copper (PMID 12556226)
- PRX3 protein affects the susceptibility to [Copper co-treated with Acetylcysteine] (PMID 12556226)
- PSN protein results in increased uptake of and results in increased susceptibility to Copper (PMID 23667524)
- SYX5 gene mutant form results in decreased susceptibility to Copper (PMID 21188142)
- SYX5 gene mutant form results in decreased uptake of Copper (PMID 21188142)
- VHAPPA1-2 protein results in increased susceptibility to Copper (PMID 25209718)
- WG protein affects the uptake of Copper (PMID 17239848)
